L-kynurenine degradation in Bacillus cereus (strain ZK / E33L)

Class: Amino-acid degradation

Sub-pathway: L-alanine and anthranilate from L-kynurenine
Step 1 of 1: Kynureninase, gene kynU (BCE33L2488), UniProt Q63AJ0, EC 3.7.1.3
  L-kynurenine + H2O = anthranilate + L-alanine + H(+) [RHEA:16813]
  3-hydroxy-L-kynurenine + H2O = 3-hydroxyanthranilate + L-alanine + H(+) [RHEA:25143]
  Cofactors: pyridoxal 5'-phosphate
  Evidence for the pathway: by sequence model
